Intracellular signaling pathways of FFAR1-mediated HASM cell proliferation
Obesity-induced asthma: Role of free fatty acid receptors. Kentaro Mizuta, et al. Jpn Dent Sci Rev. 2019 Nov;55(1):103-107. PMC6728269, F2

Intracellular signaling pathways of FFAR1-mediated HASM cell proliferation. Blue arrows: intracellular MEK/ERK signaling pathways from Gi-coupled FFAR1 to mTORC1. Green arrows: other intracellular pathways from Gi-coupled FFAR1 to c-Raf. Red arrows: intracellular signaling pathways from Gq-coupled FFAR1 to c-Raf. Black arrows: intracellular PI3K/Akt signaling pathways from Gi-coupled FFAR1 to mTORC1. Both MEK/ERK and PI3K/Akt pathways independently induce FFAR1-mediated HASM cell proliferation. In addition, the ERK signaling pathway converges on mTORC1. Activation of mTORC1 induces phosphorylation of p70S6K, which leads to HASM cell proliferation.

Automatic matches of the figure's words to Mus musculus gene names (unchecked): Ffar1, ras, Src
